EC 5.4.1.1: Lysolecithin acylmutase (BRENDA)
Reaction: 2-lysolecithin = 3-Lysolecithin
Class: Isomerases > Intramolecular transferases > Transferring acyl groups
Synonyms: Lysolecithin migratase, Mutase, lysolecithin acyl-

Uziel, M.; Hanahan, D.J. An enzyme-catalyzed acyl migration: a lysolecithin migratase (1957), J. Biol. Chem., 226, 789-798.
Organisms: Penicillium chrysogenum, Sus scrofa
Substrates and products: 3-Lysolecithin -> 2-Lysolecithin [Sus scrofa, Penicillium chrysogenum]
Inhibitors (-): CN- [Penicillium chrysogenum]
Source tissue: mycelium [Penicillium chrysogenum]
pH optimum: 6 [Sus scrofa, Penicillium chrysogenum]
pH range: 4.5-7.5 (rapid decrease in activity from the pH-optimum at pH 6.0 to pH 4.0 and up to pH 7.5) [Penicillium chrysogenum]
Temperature optimum: 25-30 °C [Penicillium chrysogenum]